A human disease entry

## Genes
(MGRISCE1) BLM (BLM RecQ like helicase)
(MGRISCE2) TOP3A (DNA topoisomerase III alpha)

## Pathways
Homologous recombination (hsa03440)
Fanconi anemia pathway (hsa03460)

## Networks
Double-strand break repair (nt06506)

The disease described above: Microcephaly, growth restriction, and increased sister chromatid exchange
KEGG disease H02492
Category: Congenital malformation

Microcephaly, growth restriction, and increased sister chromatid exchange (MGRISCE) is characterized by prenatal onset growth restriction and microcephaly. Diagnostically, a hallmark feature is the presence of increased sister chromatid exchanges on cytogenetic testing. MGRISCE1, caused by biallelic mutations in BLM, is known as Bloom syndrome. Recently, MGRISCE2, caused by mutations in TOP3A, has been reported. TOP3A encodes topoisomerase III alpha, which binds to BLM as part of the BTRR complex, and promotes dissolution of double Holliday junctions arising during homologous recombination.

## Subgroups
Bloom syndrome

## Classification
Human diseases in ICD-11 classification > 20 Developmental anomalies > Multiple developmental anomalies or syndromes > LD20  Syndromes with central nervous system anomalies as a major feature
Pathway-based classification of diseases > Replication, repair and transcription > nt06506  Double-strand break repair

## Cross-references
ICD-11: LD20.2
OMIM: 618097

## References
Chaganti RS et al. A manyfold increase in sister chromatid exchanges in Bloom's syndrome lymphocytes. Proc Natl Acad Sci U S A 71:4508-12 (1974) PMID:4140506
Renes JS et al. Bloom syndrome in short children born small for gestational age: a challenging diagnosis. J Clin Endocrinol Metab 98:3932-8 (2013) PMID:23928670 [MGRISCE1]
Martin CA et al. Mutations in TOP3A Cause a Bloom Syndrome-like Disorder. Am J Hum Genet 103:221-231 (2018) PMID:30057030 [MGRISCE2]
